Pathway: glycolysis
Organism: Streptococcus pyogenes serotype M4 (strain MGAS10750)

Class: Carbohydrate degradation

Sub-pathway: D-glyceraldehyde 3-phosphate and glycerone phosphate from D-glucose
Step 2 of 4: Glucose-6-phosphate isomerase, gene pgi (MGAS10750_Spy0179), UniProt Q1J8N2, EC 5.3.1.9
  alpha-D-glucose 6-phosphate = beta-D-fructose 6-phosphate [RHEA:11816]
  Location: Cytoplasm
  Function: Catalyzes the reversible isomerization of glucose-6-phosphate to fructose-6-phosphate.
  Evidence for the pathway: by sequence model
Step 3 of 4: ATP-dependent 6-phosphofructokinase, gene pfkA (MGAS10750_Spy1139), UniProt Q1J694, EC 2.7.1.11
  beta-D-fructose 6-phosphate + ATP = beta-D-fructose 1,6-bisphosphate + ADP + H(+) [RHEA:16109]
  Cofactors: Mg(2+)
  Regulation: Allosterically activated by ADP and other diphosphonucleosides, and allosterically inhibited by phosphoenolpyruvate.
  Location: Cytoplasm
  Evidence for the pathway: by sequence model

Sub-pathway: D-glyceraldehyde 3-phosphate from glycerone phosphate
Step 1 of 1: Triosephosphate isomerase, gene tpiA (MGAS10750_Spy0528), UniProt Q1J7N3, EC 5.3.1.1
  D-glyceraldehyde 3-phosphate = dihydroxyacetone phosphate [RHEA:18585]
  Location: Cytoplasm
  Function: Involved in the gluconeogenesis. Catalyzes stereospecifically the conversion of dihydroxyacetone phosphate (DHAP) to D-glyceraldehyde-3-phosphate (G3P).
  Evidence for the pathway: by sequence model

Sub-pathway: pyruvate from D-glyceraldehyde 3-phosphate
Step 2 of 5: Phosphoglycerate kinase, gene pgk (MGAS10750_Spy1657), UniProt Q1J4X9, EC 2.7.2.3
  (2R)-3-phosphoglycerate + ATP = (2R)-3-phospho-glyceroyl phosphate + ADP [RHEA:14801]
  Location: Cytoplasm
  Evidence for the pathway: by sequence model
Step 3 of 5: 2,3-bisphosphoglycerate-dependent phosphoglycerate mutase, gene gpmA (MGAS10750_Spy1272), UniProt Q1J5W1, EC 5.4.2.11
  (2R)-2-phosphoglycerate = (2R)-3-phosphoglycerate [RHEA:15901]
  Evidence for the pathway: by sequence model
Step 4 of 5: Enolase, gene eno (MGAS10750_Spy0639), UniProt Q1J7I5, EC 4.2.1.11
  (2R)-2-phosphoglycerate = phosphoenolpyruvate + H2O [RHEA:10164]
  Cofactors: Mg(2+)
  Location: Cytoplasm. Secreted. Cell surface. Secreted, cell wall
  Evidence for the pathway: by sequence model
